Text mining of the figure suggests these Homo sapiens genes: LPP, KDR, SMS, CPTP, CERK, CPP

Caption: Biosynthesis of ceramide 1-phosphate (C1P) in mammalian cells. C1P is mainly synthesized in the Golgi apparatus from ceramide that is transported by ceramide transfer protein (CerT) from the endoplasmic reticulum, where ceramides are synthesized de novo. Alternatively, ceramides can be generated by the SMase pathway from direct degradation of sphingomyelin (SM) or by the salvage pathway from the metabolism of complex sphingolipids. C1P is also present in the perinuclear membrane. Once synthesized, C1P can be transported by ceramide 1-phosphate transfer protein (CPTP) to the plasma membrane and other organelles. Also, C1P can be secreted to the extracellular milieu and bind to a putative Gi/o protein-coupled receptor located in the plasma membrane of cells. CDase, ceramidase; CerS, ceramide synthase; CER, ceramide; CerT, ceramide transfer protein; CPP, C1P phosphatase; DEGS, dihydroceramide desaturase; KDR, ketosphinganine reductase; LPP, lipid phosphate phosphatase; SMase, sphingomyelinase; SMS, sphingomyelin synthase; SphK, sphingosine kinase; SPP, S1P phosphatase; SPT, serine palmitoyl transferase
Paper: Role of Ceramide Kinase/C1P in the Regulation of Cell Growth and Survival. Ana Gomez-Larrauri, et al. Int J Mol Sci. 2025 Sep;26(17). PMC12429069, F1
Pathway figure: Biosynthesis of ceramide 1-phosphate (C1P) in mammalian cells
